An enzyme class
Reactions measured:
- O2 + 2 Long-chain alcohol <-> 2 H2O + 2 Long-chain aldehyde
- O2 + 1-Dodecanol <-> H2O2 + Dodecanal
- O2 + 1,16-Hexadecanediol <-> H2O2 + 16-Hydroxyhexadecanal
- O2 + 1-Hexadecanol <-> H2O2 + 16-Hexadecanal

EC 1.1.3.20, long-chain-alcohol oxidase (SABIO-RK enzyme)
Other names: long-chain-alcohol:oxygen oxidoreductase; long-chain fatty alcohol oxidase; fatty alcohol oxidase; fatty alcohol:oxygen oxidoreductase; long-chain fatty acid oxidase
Class: Oxidoreductases > Acting on the CH-OH group of donors > With oxygen as acceptor